Response to heavy metals

Organism: Oryza sativa
Source: Plant Reactome R-OSA-9618278; GO: response to abiotic stimulus (GO:0009628)

Parent pathway: Responses to stimuli: abiotic stimuli and stresses
Contains the pathways:
- Arsenic uptake and detoxification
- Response to Aluminum stress

Participating genes (sub-pathways included) (40): ABCB25, ALS1, ASR1, ASR5, CDT3, FRDL4, LOC107275911, LOC4324927, LOC4328200, LOC4329601, LOC4337635, LOC4341938, LSI2, MGT1, MRS2-E, NIP1-1, NIP2-1, NIP2-2, NIP3-1, NIP3-2, NIP3-3, NRAMP1, NRAT1, Nrat1, Os02g0102300, Os02g0157600, Os02g0543000, Os04g0249600, Os04g0620000, Os10g0206800, PHT1-1, PHT1-4, PHT1-8, PIP2-4, PIP2-6, PIP2-7, STAR1, STAR2, STAR3, WRKY22